Pathway figure: Evolution of vitamin C biosynthesis and transport in animals
Paper: The evolution of vitamin C biosynthesis and transport in animals. Pedro Duque, et al. BMC Ecol Evol. 2022;22:84. PMC9233358, F1

Caption: Graphic display of the currently known VC synthesis pathways. The final oxidation step of the distinct aldono-1,4-lactone to ascorbate is performed by a FAD-linked oxidase or dehydrogenase (GULO or GALDH). Photosynthetic protists appear to possess enzymatic components from animal and plant pathways, and due to this characteristic, the current described pathway for these species likely evolved from a secondary endosymbiosis event regarding a non-photosynthetic ancestor and algae []. The figure here presented and the corresponding description were adapted from the literature []
